Organism: Homo sapiens
Source: CollecTRI2
Regulator class: candidate transcription cofactor
Content: signed links from curated resources and from text mining of abstracts (ExTRI2); counts in brackets are statements of an increase or a decrease

Activated targets (19):
- HOXA9 (homeobox A9): ExTRI2; PMID 31755685
- KMT2A (lysine methyltransferase 2A): ExTRI2; PMID 31755685
- BRCA2 (BRCA2 DNA repair associated): ExTRI2; PMID 37845243
- LGR5 (leucine rich repeat containing G protein-coupled receptor 5): ExTRI2 (5 up, 0 down); PMID 31849331, 37803374
- INS (insulin): ExTRI2; PMID 34853645
- MMP9 (matrix metallopeptidase 9): ExTRI2; PMID 17564322
- MMP2 (matrix metallopeptidase 2): ExTRI2 (2 up, 1 down); PMID 33251331, 17564322
- CDH2 (cadherin 2): ExTRI2; PMID 35814427
- AKT1 (AKT serine/threonine kinase 1): ExTRI2; PMID 29066512
- SCNN1A (sodium channel epithelial 1 subunit alpha): ExTRI2 (2 up, 0 down); PMID 23891621
- E2F1 (E2F transcription factor 1): ExTRI2; PMID 26718407
- PCSK4 (proprotein convertase subtilisin/kexin type 4): ExTRI2; PMID 19468961
- BRCA1 (BRCA1 DNA repair associated): ExTRI2; PMID 37845243
- CCND1 (cyclin D1): ExTRI2; PMID 31495785
- CTNNB1 (catenin beta 1): ExTRI2; PMID 35814427
- IRS1 (insulin receptor substrate 1): ExTRI2; PMID 34853645
- EGR1 (early growth response 1): ExTRI2 (2 up, 0 down); PMID 29066512
- MIR3653: ExTRI2 (2 up, 0 down); PMID 29066512
- BCL2 (BCL2 apoptosis regulator): ExTRI2; PMID 35814427

Repressed targets (14):
- SUSD2 (sushi domain containing 2): ExTRI2 (0 up, 2 down); PMID 35894945
- BACE1 (beta-secretase 1): ExTRI2; PMID 33743158
- CDKN2A (cyclin dependent kinase inhibitor 2A): ExTRI2 (1 up, 3 down); PMID 17332741, 29763603, 19636380
- BCL2L11 (BCL2 like 11): ExTRI2; PMID 27856324
- SNAI1 (snail family transcriptional repressor 1): ExTRI2 (0 up, 3 down); PMID 28912889
- TP53 (tumor protein p53): ExTRI2; PMID 25360999
- RAC1 (Rac family small GTPase 1): ExTRI2; PMID 33251331
- APAF1 (apoptotic peptidase activating factor 1): ExTRI2 (0 up, 2 down); PMID 31255735
- SCEL (sciellin): ExTRI2 (0 up, 2 down); PMID 37733753
- PRDM1 (PR/SET domain 1): ExTRI2; PMID 33731128
- WNK2 (WNK lysine deficient protein kinase 2): ExTRI2; PMID 33251331
- ITGB4 (integrin subunit beta 4): ExTRI2; PMID 25360999
- CDKN2C (cyclin dependent kinase inhibitor 2C): ExTRI2 (0 up, 2 down); PMID 37733753
- CDKN1A (cyclin dependent kinase inhibitor 1A): ExTRI2, TRRUST (0 up, 2 down); PMID 23474493

Targets with no sign in the literature, given a positive sign by the database's default rules (6):
- BMP4 (bone morphogenetic protein 4): ExTRI2; PMID 30718464
- MLLT3 (MLLT3 super elongation complex subunit): ExTRI2; PMID 23891621
- ARID3B (AT-rich interaction domain 3B): IntAct; PMID 27505670
- IRF4 (interferon regulatory factor 4): IntAct; PMID 27505670
- PLA2G10 (phospholipase A2 group X): ExTRI2; PMID 27894770
- ARID3A (AT-rich interaction domain 3A): IntAct; PMID 27505670

Regulator: CBX8 (chromobox 8)
